Organism: Saccharomyces cerevisiae S288C
Assembly: Heterodimer

Components:
GTP (CHEBI:15996), 2 copies
TUB2 (Tubulin beta chain, UniProt P02557), 1 copy
TUB3 (Tubulin alpha-3 chain, UniProt P09734), 1 copy

Evidence: biological system reconstruction evidence based on paralogy evidence used in manual assertion (ECO:0005546)
References: PMID 25957412

Complex: Tubulin alpha-beta heterodimeric complex, TUB3 variant
Complex Portal accession: CPX-1425

Building block of the non-covalent cylindrical polymers that make up the hollow water-filled microtubule structures required for the migration and proper orientation of the nucleus, spindle pole body separation, spindle function, and nuclear division.

Properties: Composed of a compact globular body and unstructured, negatively charged tubulin C-terminal tails. The C-terminal tails are regions of heavy post-translational modification (inclduing phosphorylation, acetylation, palmitoylation, sumoylation, polyamination, S-nitrosylation, glutamylation, glycylation) and serve as interaction sites for molecular motors and other associated proteins and thus can tune the activity of these effectors. Alpha-beta heterodimers associate head-to-tail to form protofilaments running lengthwise along the microtubule wall with the beta-tubulin subunit facing the microtubule plus end conferring a structural polarity.

Gene Ontology: structural constituent of cytoskeleton (GO:0005200); tubulin complex (GO:0045298); microtubule cytoskeleton organization (GO:0000226)